A biosynthetic gene cluster
Organism: Aspergillus niger ATCC 1015 (NCBI taxon 380704)
Biosynthetic class: PKS
Locus: ACJE01000012.1, positions 25033-49030
Annotation: completeness unknown, quality questionable.

Genes, in cluster order
ASPNIDRAFT_44961 (EHA22192.1; 817 aa, + strand): hypothetical protein
ASPNIDRAFT_54844 (EHA22193.1; 537 aa, - strand): hypothetical protein. predicted role: biosynthetic, additional; domains p450
ASPNIDRAFT_44963 (EHA22194.1; 368 aa, - strand): amidohydrolase 2
ASPNIDRAFT_44964 (EHA22195.1; 332 aa, - strand): prenyltransferase. predicted role: biosynthetic, additional; domains ubiA
ASPNIDRAFT_44965 (EHA22196.1; 1779 aa, + strand): polyketide synthase. predicted role: biosynthetic; domain order PKS_KS(Iterative-KS) - PKS_AT - PKS_DH - PKS_KR - PKS_PP
ASPNIDRAFT_193092 (EHA22197.1; 517 aa, - strand): hypothetical protein. predicted role: biosynthetic, additional; domains p450
ASPNIDRAFT_44967 (EHA22198.1; 448 aa, + strand): hypothetical protein
ASPNIDRAFT_127904 (EHA22199.1; 146 aa, - strand): hypothetical protein
ASPNIDRAFT_192604 (EHA22200.1; 194 aa, + strand): hypothetical protein
ASPNIDRAFT_44970 (EHA22201.1; 580 aa, + strand): FAD/FMN-containing dehydrogenase. predicted role: biosynthetic, additional

References: PMID 24684908, doi:10.1016/j.chembiol.2014.01.013, doi:10.1021/jo0006831

This cluster makes yanuthone D (MIBiG BGC0000170).

Compounds
yanuthone D: C28H38O8, 502.2567 Da; SMILES CC(C)=CCC\C(C)=C\CC\C(C)=C\CC12O[C@@H]1C(=O)C(COC(=O)CC(C)(O)CC(O)=O)=CC2=O; bioactivity: antifungal at 3.3 micromolar, antibacterial at 62.0 micromolar; database ids npatlas:NPA013738, pubchem:10436112